Reaction class: C5a-C8y:O5a+*-*+C8y:C1a+N1b-C1a+N4x; C6a-C8y:O6a+*-*+C8y:C8y+O6a-C8y+O5x
KEGG reaction class RC01458 (atom-type changes at the reaction centre, the different atoms and the matched atoms)

## Substrate-product pairs
- N-Acetylanthranilate / 3-Hydroxy-2-methyl-1H-quinolin-4-one

## Reactions
- 3-Hydroxy-2-methyl-1H-quinolin-4-one + Oxygen <=> N-Acetylanthranilate + CO (R05720)
